MNXR111732: R08154

Reaction: H(+) + ATP + (10S)-Juvenile hormone III diol = ADP + (10S)-Juvenile hormone III diol phosphate
Mass and charge balanced.

The same reaction in each source database:
- KEGG R08154: (10S)-Juvenile hormone III diol + ATP <=> (10S)-Juvenile hormone III diol phosphate + ADP
- ModelSEED rxn11540 (R08154): ATP + (10S)-Juvenile hormone III diol = ADP + H+ + (10S)-Juvenile hormone III diol phosphate
